One subsystem of Sco-GEM, a genome-scale metabolic model of Streptomyces coelicolor A3(2): 1 reaction and 1 gene.
The model file names no subsystems; reactions are grouped by the subsystem or pathway that their identifiers have in BiGG, VMH, KEGG or MetaCyc, so a group may be only a fragment of its pathway.

1. Aminomethyltransferase, EC 2.1.2.10
   S-Aminomethyldihydrolipoylprotein + H+ + 5,6,7,8-Tetrahydrofolate -> Dihydrolipoylprotein + 5,10-Methylenetetrahydrofolate + Ammonium  (cytoplasm)
   Genes: gcvT [SCO5472]

Subsystem: One carbon pool by folate